Synthetic pathway of 1 and 2
Synthesis, Characterization and Biological Evaluation of Transition Metal Complexes Derived from N, S Bidentate Ligands. Enis Nadia Md Yusof, et al. Int J Mol Sci. 2015 May;16(5):11034-11054. PMC4463689, S1
